Reaction: UDPglucuronate + SN-38 <-> UDP + SN38 glucuronide (SABIO-RK)

Homo sapiens: glucuronosyltransferase (EC 2.4.1.17).
  UDPglucuronate + SN-38 => UDP + SN38 glucuronide; rate law Substrate inhibition; pH 7.4, 37 °C; concentration(unknown compound) 0.01 mg/ml, concentration(UDPglucuronate) 0.004 M, Km(SN-38) 3.3e-06 ± 5e-07 M, Ki(SN-38) 0.000113 ± 2.1e-05 M, concentration(SN-38) 0 to 0.0001 M, Vmax 3.5e-10 ± 1.667e-11 mol s^-1 g^-1
  UDPglucuronate + SN-38 => UDP + SN38 glucuronide; rate law Michaelis-Menten; pH 7.4, 37 °C; Km(SN-38) 1.2e-06 ± 2e-07 M, concentration(unknown compound) 0.01 mg/ml, concentration(SN-38) 0 to 0.0001 M, concentration(UDPglucuronate) 0.004 M, concentration(Bovine serum albumin) 0.001, Vmax 6e-10 ± 1.667e-11 mol s^-1 g^-1
  UDPglucuronate + SN-38 => SN38 glucuronide + UDP; rate law Michaelis-Menten; recombinant; pH 7.4, 37 °C; Vmax 2.833e-10 ± 1e-11 mol s^-1 g^-1, Km(SN-38) 6.2e-07 ± 1.1e-07 M, concentration(unknown compound) 0.01 mg/ml, concentration(UDPglucuronate) 0.004 M, concentration(SN-38) 0 to 0.0001 M, concentration(Bovine serum albumin) 0.001
  UDPglucuronate + SN-38 => SN38 glucuronide + UDP; rate law Michaelis-Menten; recombinant; pH 7.4, 37 °C; concentration(unknown compound) 0.01 mg/ml, concentration(UDPglucuronate) 0.004 M, Km(SN-38) 2.6e-06 ± 1e-07 M, concentration(Bovine serum albumin) 0.001, Vmax 3.533e-09 ± 3.333e-11 mol s^-1 g^-1, concentration(SN-38) 0 to 0.0001 M
  SN-38 + UDPglucuronate => SN38 glucuronide + UDP; rate law Michaelis-Menten; recombinant; pH 7.4, 37 °C; Vmax 3.6e-09 ± 5e-11 mol s^-1 g^-1, concentration(SN-38) 0 to 0.0001 M, concentration(unknown compound) 0.01 mg/ml, Km(SN-38) 2.2e-06 ± 1e-07 M, concentration(UDPglucuronate) 0.004 M
  SN-38 + UDPglucuronate => SN38 glucuronide + UDP; rate law Substrate inhibition; recombinant; pH 7.4, 37 °C; Ki(SN-38) 0.000127 ± 2.5e-05 M, concentration(unknown compound) 0.01 mg/ml, concentration(SN-38) 0 to 0.0001 M, Vmax 2e-10 ± 1e-11 mol s^-1 g^-1, Km(SN-38) 1.3e-06 ± 2e-07 M, concentration(UDPglucuronate) 0.004 M